Pathway: selenocysteinyl-tRNA(Sec) biosynthesis
Organism: Dictyostelium discoideum (Social amoeba)

Class: Aminoacyl-tRNA biosynthesis

Sub-pathway: L-seryl-tRNA(Sec) from L-serine and tRNA(Sec)
Step 1 of 1: Serine--tRNA ligase, cytoplasmic, gene serS, UniProt Q7KWQ2, EC 6.1.1.11
  tRNA(Ser) + L-serine + ATP = L-seryl-tRNA(Ser) + AMP + diphosphate + H(+) [RHEA:12292]
  tRNA(Sec) + L-serine + ATP = L-seryl-tRNA(Sec) + AMP + diphosphate + H(+) [RHEA:42580]
  Location: Cytoplasm
  Function: Catalyzes the attachment of serine to tRNA(Ser). Is also able to aminoacylate tRNA(Sec) with serine, to form the misacylated tRNA L-seryl-tRNA(Sec), which will be further converted into selenocysteinyl-tRNA(Sec) (By similarity).

Sub-pathway: selenocysteinyl-tRNA(Sec) from L-seryl-tRNA(Sec) (archaeal/eukaryal route)
Step 2 of 2: O-phosphoseryl-tRNA(Sec) selenium transferase, gene sepsecs, UniProt Q54VQ6, EC 2.9.1.2
  O-phospho-L-seryl-tRNA(Sec) + selenophosphate + H2O = L-selenocysteinyl-tRNA(Sec) + 2 phosphate [RHEA:25041]
  Cofactors: pyridoxal 5'-phosphate
  Location: Cytoplasm
  Evidence for the pathway: by similarity
